Nectin/Necl  trans heterodimerization
Signed pathway graph from Reactome. Organism: Homo sapiens.

- Necl-1:Nectin-3 trans heterodimer is a complex of UniProt:Q9NQS3-1 PVRL3 subunit 58 549 58-549, CADM3
- Nectin-3:Necl-2 trans heterodimer is a complex of UniProt:Q9NQS3-1 PVRL3 subunit 58 549 58-549, CADM1
- Necl-1:Necl-2 trans heterodimer is a complex of CADM1, CADM3
- Nectin-1:Nectin-3 trans heterodimer is a complex of Nectin-3 cis homodimer, Nectin-1 cis homodimer
- Nectin-2:Nectin-3 transheterodimer is a complex of Nectin-2 cis homodimer, Nectin-3 cis homodimer
- Nectin-1:Nectin-4 trans heterodimer is a complex of Nectin-4 cis homodimer, Nectin-1 cis homodimer
- Necl-5:Nectin-3 trans heterodimer is a complex of PVR, UniProt:Q9NQS3-1 PVRL3 subunit 58 549 58-549
- Necl-1:Nectin-1 trans heterodimer is a complex of CADM3, UniProt:Q15223-1 PVRL1 subunit 31 517 31-517

Genes (3): CADM1, CADM3, PVR